MNXR192496: reaction in the MetaNetX namespace

Reaction: UDP-4-acetamido-4,6-dideoxy-alpha-L-galactose (MNXM1100609) + 4-[(E)-2-isocyanoethenyl]phenol (MNXM1108585) = UDP (MNXM1102128) + rhabduscin (MNXM1108587) + H(+) (MNXM1)
Mass and charge balanced.
EC numbers: 2.4.1

The same reaction in each source database:
- MetaCyc RXN-19293: UDP-4-acetamido-4,6-dideoxy-alpha-L-galactose + 4-[(E)-2-isocyanoethenyl]phenol => rhabduscin + UDP + H+
